Pathway: phosphatidylinositol metabolism
Organism: Homo sapiens (Human)

Class: Phospholipid metabolism

Member: Phospholipase DDHD1, gene DDHD1, UniProt Q8NEL9, EC 3.1.1.111, 3.1.1.32, 3.1.1.118
  a 1,2-diacyl-sn-glycero-3-phosphate + H2O => a 2-acyl-sn-glycerol 3-phosphate + a fatty acid + H(+) [RHEA:44648] PMID:20359546, PMID:22922100
  a 1,2-diacyl-sn-glycero-3-phospho-(1D-myo-inositol) + H2O => a 2-acyl-sn-glycero-3-phospho-D-myo-inositol + a fatty acid + H(+) [RHEA:35263] PMID:20359546, PMID:37189713
  1-octadecanoyl-2-(5Z,8Z,11Z,14Z-eicosatetraenoyl)-sn-glycero-3-phospho-(1D-myo-inositol) + H2O => 2-(5Z,8Z,11Z,14Z-eicosatetraenoyl)-sn-glycero-3-phospho-(1D-myo-inositol) + octadecanoate + H(+) [RHEA:73967] PMID:20359546
  a 1-acyl-2-(5Z,8Z,11Z,14Z-eicosatetraenoyl)-sn-glycero-3-phospho-(1D-myo-inositol) + H2O => 2-(5Z,8Z,11Z,14Z-eicosatetraenoyl)-sn-glycero-3-phospho-(1D-myo-inositol) + a fatty acid + H(+) [RHEA:73971] PMID:20359546, PMID:37189713
  1,2-dihexadecanoyl-sn-glycero-3-phospho-(1D-myo-inositol) + H2O => 2-hexadecanoyl-sn-glycero-3-phospho-(1D-myo-inositol) + hexadecanoate + H(+) [RHEA:66708]
  a 1-acyl-2-(5Z,8Z,11Z,14Z)-eicosatetraenoyl-sn-glycero-3-phosphate + H2O => 2-(5Z,8Z,11Z,14Z-eicosatetraenoyl)-sn-glycero-3-phosphate + a fatty acid + H(+) [RHEA:73975] PMID:20359546
  1,2-di-(9Z-octadecenoyl)-sn-glycero-3-phosphate + H2O => 2-(9Z-octadecenoyl)-sn-glycero-3-phosphate + (9Z)-octadecenoate + H(+) [RHEA:45128] PMID:22922100
  1-hexadecanoyl-2-(9Z-octadecenoyl)-sn-glycero-3-phosphate + H2O => 2-(9Z-octadecenoyl)-sn-glycero-3-phosphate + hexadecanoate + H(+) [RHEA:40943]
  1-hexadecanoyl-2-(9Z-octadecenoyl)-sn-glycero-3-phospho-L-serine + H2O => 2-(9Z-octadecenoyl)-sn-glycero-3-phospho-L-serine + hexadecanoate + H(+) [RHEA:43968]
  1,2-di-(5Z,8Z,11Z,14Z)-eicosatetraenoyl-sn-glycero-3-phosphate + H2O => 2-(5Z,8Z,11Z,14Z-eicosatetraenoyl)-sn-glycero-3-phosphate + (5Z,8Z,11Z,14Z)-eicosatetraenoate + H(+) [RHEA:74159]
  1-octadecanoyl-2-(5Z,8Z,11Z,14Z-eicosatetraenoyl)-sn-glycero-3-phosphate + H2O => 2-(5Z,8Z,11Z,14Z-eicosatetraenoyl)-sn-glycero-3-phosphate + octadecanoate + H(+) [RHEA:74163]
  a 1,2-diacyl-sn-glycero-3-phosphocholine + H2O => a 2-acyl-sn-glycero-3-phosphocholine + a fatty acid + H(+) [RHEA:18689] PMID:20359546
  a 1,2-diacyl-sn-glycero-3-phosphoethanolamine + H2O => a 2-acyl-sn-glycero-3-phosphoethanolamine + a fatty acid + H(+) [RHEA:44408] PMID:20359546
  a 1,2-diacyl-sn-glycero-3-phospho-L-serine + H2O => a 2-acyl-sn-glycero-3-phospho-L-serine + a fatty acid + H(+) [RHEA:42212]
  a 1,2-diacyl-sn-glycero-3-phospho-(1'-sn-glycerol) + H2O => 2-acyl-sn-glycero-3-phospho-(1'-sn-glycerol) + a fatty acid + H(+) [RHEA:67428]
  1-hexadecanoyl-2-(9Z-octadecenoyl)-sn-glycero-3-phospho-(1'-sn-glycerol) + H2O => 2-(9Z-octadecenoyl)-sn-glycero-3-phospho-(1'-sn-glycerol) + hexadecanoate + H(+) [RHEA:74103]
  1-acyl-2-(5Z,8Z,11Z,14Z-eicosatetraenoyl)-sn-glycero-3-phosphocholine + H2O => 2-(5Z,8Z,11Z,14Z)-eicosatetraenoyl-sn-glycero-3-phosphocholine + a fatty acid + H(+) [RHEA:74247] PMID:20359546
  1-acyl-2-(5Z,8Z,11Z,14Z)-eicosatetraenoyl-sn-glycero-3-phosphoethanolamine + H2O => 2-(5Z,8Z,11Z,14Z)-eicosatetraenoyl-sn-glycero-3-phosphoethanolamine + a fatty acid + H(+) [RHEA:74251] PMID:20359546
  1-(9Z-octadecenoyl)-2-(7Z,10Z,13Z,16Z,19Z-docosapentaenoyl)-sn-glycero-3-phospho-1D-myo-inositol + H2O => 2-(7Z,10Z,13Z,16Z,19Z-docosapentaenoyl)-sn-glycero-3-phospho-1D-myo-inositol + (9Z)-octadecenoate + H(+) [RHEA:76971] PMID:37189713
  1-(9Z-octadecenoyl)-2-(5Z,8Z,11Z,14Z-eicosatetraenoyl)-sn-glycero-3-phospho-1D-myo-inositol + H2O => 2-(5Z,8Z,11Z,14Z-eicosatetraenoyl)-sn-glycero-3-phospho-(1D-myo-inositol) + (9Z)-octadecenoate + H(+) [RHEA:76975] PMID:37189713
  1,2-di-(9Z-octadecenoyl)-sn-glycero-3-phospho-1D-myo-inositol + H2O => 2-(9Z-octadecenoyl)-sn-glycero-3-phospho-1D-myo-inositol + (9Z)-octadecenoate + H(+) [RHEA:76979] PMID:37189713
  1-(9Z-octadecenoyl)-2-(8Z,11Z,14Z-eicosatrienoyl)-sn-glycero-3-phospho-1D-myo-inositol + H2O => 2-(8Z,11Z,14Z-eicosatrienoyl)-sn-glycero-3-phospho-1D-myo-inositol + (9Z)-octadecenoate + H(+) [RHEA:76983] PMID:37189713
  1,2-di-(9Z-octadecenoyl)-sn-glycero-3-phosphocholine + H2O => (9Z-octadecenoyl)-sn-glycero-3-phosphocholine + (9Z)-octadecenoate + H(+) [RHEA:38699]
  Regulation: Phosphatidate (1,2-diacyl-sn-glycero-3-phosphate, PA) can positively regulate phospholipase A1 activity.
  Location: Cytoplasm
  Function: Phospholipase A1 (PLA1) that hydrolyzes ester bonds at the sn-1 position of glycerophospholipids producing a free fatty acid and a lysophospholipid (Probable) (PubMed:20359546, PubMed:22922100). Prefers phosphatidate (1,2-diacyl-sn-glycero-3-phosphate, PA) as substrate in vitro, but can efficiently hydrolyze phosphatidylinositol (1,2-diacyl-sn-glycero-3-phospho-(1D-myo-inositol), PI), as well as a range of other glycerophospholipid substrates such as phosphatidylcholine (1,2-diacyl-sn-glycero-3-phosphocholine, PC), phosphatidylethanolamine (1,2-diacyl-sn-glycero-3-phosphoethanolamine, PE), phosphatidylserine (1,2-diacyl-sn-glycero-3-phospho-L-serine, PS) and phosphatidylglycerol (1,2-diacyl-sn-glycero-3-phospho-(1'-sn-glycerol), PG) (Probable) (PubMed:20359546). Involved in the regulation of the endogenous content of polyunsaturated PI and PS lipids in the nervous system. Changes in these lipids extend to downstream metabolic products like PI phosphates PIP and PIP2, which play fundamental roles in cell biology (By similarity). Regulates mitochondrial morphology (PubMed:24599962). These dynamic changes may be due to PA hydrolysis at the mitochondrial surface (PubMed:24599962). May play a regulatory role in spermatogenesis or sperm function (PubMed:24599962).
  Evidence for the pathway: curator inference (PMID:37189713)
Member: Inositol hexakisphosphate kinase 2, gene IP6K2, UniProt Q9UHH9, EC 2.7.4.-
  1D-myo-inositol hexakisphosphate + ATP = 5-diphospho-1D-myo-inositol 1,2,3,4,6-pentakisphosphate + ADP [RHEA:12793] PMID:10574768, PMID:30624931
  Regulation: Inhibited by flavonoids, including myricetin, quercetin, luteolin, isorhamnetin, rhamnetin, kaempferol, diosmetin and apigenin.
  Location: Nucleus
  Evidence for the pathway: experimental (PMID:10574768, PMID:30624931)
Member: Inositol polyphosphate multikinase, gene IPMK, UniProt Q8NFU5, EC 2.7.1.140, 2.7.1.151, 2.7.1.153
  1D-myo-inositol 1,4,5-trisphosphate + 2 ATP = 1D-myo-inositol 1,3,4,5,6-pentakisphosphate + 2 ADP + 2 H(+) [RHEA:32359] PMID:12027805, PMID:12223481, PMID:28882892, PMID:30624931
  1D-myo-inositol 1,3,4,6-tetrakisphosphate + ATP = 1D-myo-inositol 1,3,4,5,6-pentakisphosphate + ADP + H(+) [RHEA:12717] PMID:12223481
  1-octadecanoyl-2-(5Z,8Z,11Z,14Z)-eicosatetraenoyl-sn-glycero-3-phospho-1D-myo-inositol 4,5-bisphosphate + ATP = 1-octadecanoyl-2-(5Z,8Z,11Z,14Z-eicosatetraenoyl)-sn-glycero-3-phospho-(1D-myo-inositol 3,4,5-triphosphate) + ADP + H(+) [RHEA:43396] PMID:28882892, PMID:30420721
  a 1,2-diacyl-sn-glycero-3-phospho-(1D-myo-inositol-4,5-bisphosphate) + ATP => a 1,2-diacyl-sn-glycero-3-phospho-(1D-myo-inositol-3,4,5-trisphosphate) + ADP + H(+) [RHEA:21292]
  1D-myo-inositol 1,4,5,6-tetrakisphosphate + ATP = 1D-myo-inositol 1,3,4,5,6-pentakisphosphate + ADP + H(+) [RHEA:11856]
  Cofactors: Mg(2+)
  Regulation: Inhibited by flavonoids that occupy the ATP-binding pocket. Inhibited by myricetin, quercetin, luteolin, kaempferol, isorhamnetin and diosmetin, and to a lesser degree by rhamnetin and apigenin.
  Location: Nucleus
  Evidence for the pathway: experimental (PMID:12027805, PMID:12223481, PMID:28882892, PMID:30624931)
